Curated chemical-gene interactions, Comparative Toxicogenomics Database
Organism: Oncorhynchus mykiss

Effects on cell and tissue processes:
- the compound results in increased cell death, in Gills, Cell Line (PMID 30825313)

Compound: 2,2,2-trichloroethanol (MeSH C005849)
